Target: ITIH3
Organism: Homo sapiens
Identifier: Q06033
Protein name: Inter-alpha-trypsin inhibitor heavy chain H3

Regulation collected from pathway and interaction resources:
- KLF4 (Krueppel-like factor 4) induces transcription of ITIH3 [ExTRI, NTNU.Curated; PMID 14557073]

Intercellular roles and location: ecm, ecm regulator, extracellular, intracellular, secreted, secreted peptidase inhibitor